MNXR181265: alcohol dehydrogenase [NAD(P)+]

Reaction: NADH (MNXM10) + decanal (MNXM7260) = (R)-(+)-citronellol (MNXM1370708) + NAD(+) (MNXM8)
Not balanced or not checked.
EC numbers: 1.1.1.71 (alcohol dehydrogenase [NAD(P)(+)])

The same reaction in each source database:
- ModelSEED rxn35930 (alcohol dehydrogenase [NAD(P)+]; ALCOHOL-DEHYDROGENASE-NADP+-RXN.c.metaexp.CPD-12877_CPD-8490_NAD_NADH; alcohol dehydrogenase [NAD(P)]; alcohol:NAD(P)+ oxidoreductase; aldehyde reductase (NADPH/NADH); retinal reductase): NAD + H+ + beta-Citronellol = NADH + Decanal
